Regulated entity: BAK1
Type: protein
Organism: Homo sapiens
Identifier: Q16611
Protein name: Bcl-2 homologous antagonist/killer

Curated causal relations that act on it:
- SH3GLB1 (Endophilin-B1) up-regulates BAK1 (indirect).
  Evidence (PMID 16227588; Homo sapiens, HeLa cell): Here, we provide evidence that bif-1 plays a regulatory role in apoptotic activation of not only bax but also bak and appears to be involved in suppression of tumorigenesis. while bif-1 did not directly interact with bak, it heterodimerized with bax on mitochondria in intact cells, and this interaction was enhanced by apoptosis induction and preceded the bax conformational change.
- BAK1 (Bcl-2 homologous antagonist/killer) up-regulates BAK1 by binding.
  Evidence (PMID 11175253; Homo sapiens): Allosteric activation of bak induces its intramembranous oligomerization into a proposed pore for cytochrome c efflux
- BBC3 (Bcl-2-binding component 3, isoforms 1/2) up-regulates BAK1 by binding.
  Evidence (PMID 17289999; Homo sapiens): Bh3-only proteins induce apoptosis at least primarily by engaging the multiple pro-survival relatives guarding bax and bak enabler bh3-only proteins such as puma promote momp more indirectly. They activate bax and bak by forming inhibitory complexes with the anti-apoptotic bh1-4 proteins such as bcl2, bclxl and mcl1 that normally stabilize the outer membrane.
  Evidence (PMID 22492984; Homo sapiens): Bim, and puma bind with high affinity to all pro-survival proteins
- BCL2L11 (Bcl-2-like protein 11) up-regulates BAK1 by binding.
  Evidence (PMID 22492984; Homo sapiens): Bim, and puma bind with high affinity to all pro-survival proteins
- BID (BH3-interacting domain death agonist) up-regulates BAK1 by binding.
  Evidence (PMID 11175253; Homo sapiens): Activated tbid results in an allosteric activation of bak
  Evidence (PMID 17289999; Homo sapiens): We find short peptides representing the alpha-helical bh3 domains of bid or bim are capable of inducing oligomerization of bak and bax to release cytochrome c. these data support a two-class model for bh3 domains: bid-like domains that activate bax, bak and bad-like domains that sensitize by occupying the pocket of antiapoptotic members.
  Evidence (PMID 12242151; Homo sapiens): We find short peptides representing the alpha-helical bh3 domains of bid or bim are capable of inducing oligomerization of bak and bax to release cytochrome c. these data support a two-class model for bh3 domains: bid-like domains that activate bax, bak and bad-like domains that sensitize by occupying the pocket of antiapoptotic members.
- TP53 (Cellular tumor antigen p53) up-regulates BAK1 by binding.
  Evidence (PMID 15077116; Homo sapiens): P53 interacts with the pro-apoptotic mitochondrial membrane protein bak
- PTPN5 (Tyrosine-protein phosphatase non-receptor type 5) up-regulates the activity of BAK1 by dephosphorylation at Tyr108 (QPTAENAyEYFTKIA).
  Evidence (PMID 20959805; Homo sapiens): In this study, we report that on apoptotic stimulation Bak undergoes dephosphorylation at tyrosine residue 108 (Y108), a critical event that is necessary but not sufficient for Bak activation, but is required both for early exposure of the occluded N-terminal domain and multimerisation.
- WWTR1 (WW domain-containing transcription regulator protein 1) increases the expression of BAK1 by transcriptional regulation (indirect).
  Evidence (PMID 22470139; Homo sapiens, colorectal cancer cell): Efficient knockdown of WWTR1, demonstrated by quantitative real-time PCR, led to upregulation of ASNS and downregulation of SMAD3, LTBR, BAX and BAK1 in WWTR1 knockdown cells, suggesting that these genes may be involved in the repression of cell proliferation.
- BCL2 (Apoptosis regulator Bcl-2) down-regulates BAK1 by binding.
  Evidence (PMID 17289999; Homo sapiens): Bax is held in check by mcl1, bcl-2, and either bcl2l1 or bcl2l2, or by all four. They bind a primed conformer of bak or bax bax/bak are kept in check by the pro-survival bcl-2 family members and also proposes that for apoptotic death to occur, all pro-survival bcl-2-like proteins present within a given cell need to be neutralised by bh3-only proteins, thereby derepressing bax/bak
  Evidence (PMID 9463381; Homo sapiens): Bcl-2 bind to bax or five other pro-apoptotic relatives (bak, bad, bik, bid or bim)
- BCL2L1 (Bcl-2-like protein 1) down-regulates BAK1 by binding.
  Evidence (PMID 17289999; Homo sapiens): Bax is held in check by mcl1, bcl-2, and either bcl2l1 or bcl2l2, or by all four. They bind a primed conformer of bak or bax
  Evidence (PMID 9463381; Homo sapiens): Bcl-xl bind to bax or five other pro-apoptotic relatives (bak, bad, bik, bid or bim)
- BCL2L2 (Bcl-2-like protein 2) down-regulates BAK1 by binding.
  Evidence (PMID 17289999; Homo sapiens): Bax is held in check by mcl1, bcl-2, and either bcl2l1 or bcl2l2, or by all four. They bind a primed conformer of bak or bax.
- MCL1 (Induced myeloid leukemia cell differentiation protein Mcl-1) down-regulates BAK1 by binding.
  Evidence (PMID 17289999; Homo sapiens): Bax is held in check by mcl1, bcl-2, and either bcl2l1 or bcl2l2, or by all four. They bind a primed conformer of bak or bax